Text mining of the figure suggests these Homo sapiens genes: TAM, ATF3, IL1B, CCL4, CTNNB1, FOXP3

Caption: Mechanisms of immune exclusion through Wnt/beta-catenin pathway: Activation of Wnt/beta-catenin pathway in tumor leads to noninflammatory milieu through multiple mechanisms. a By acting on Batf3-lineage CD103+ dendritic cells, decreasing CCL4 production by inducing the gene expression of the transcription repressor ATF3. This in turn reduces CD8+ T cell priming and infiltration. b By interacting with tumor-associated macrophages (TAM) through Snail (a soluble factor product of a Wnt-regulated gene) which can in turn increase beta-catenin activity by IL-1β. c β-catenin can enhance Treg survival through unknown mechanisms
Paper: Wnt/beta-catenin pathway: modulating anticancer immune response. Sachin Gopalkrishna Pai, et al. J Hematol Oncol. 2017;10:101. PMC5420131, Fig. 3
Pathway figure: Immune exclusion through Wnt/beta-catenin pathway: Activation of Wnt/beta-catenin pathway in tumor leads to noninflammatory milieu through multiple mechanisms
